Pathway figure: Mechanism of action proposed for the crosstalk between H1R and GR signaling pathways
Paper: Therapeutic utility of glucocorticoids and antihistamines cotreatment. Rationale and perspectives. Carlos D. Zappia, et al. Pharmacol Res Perspect. 2019 Dec;7(6):e00530. PMC6923805, F1
Possible Homo sapiens genes, matched automatically to the figure's text: NFKB1, NFKB2, REL, RELA, RELB, IRF6, TNF, PLCB3, PLCB4, PLCG1, PLCB1, PLCE1, PLCD4, PLCD3, PLCB2, PLCD1, PLCG2, PLCZ1, RHOG, RAC1, RAC2, RAC3, MAPK8, MAPK9, MAPK10

Caption: Mechanism of action proposed for the crosstalk between H1R and GR signaling pathways. Activation of the H1R triggers a complex dual regulatory mechanism on GR activity, involving both Gαq and Gβγ G‐protein subunits. While the Gαq subunit has an inhibitory effect via a PLC‐RAC‐mediated pathway, Gβγ enhances GR activity via JNK. While activation of the H1R by histamine resulted in a composite potentiating effect, inactivation of the Gαq‐PLC pathway by H1R inverse agonists resulted in a potentiation of GR activity. The enhancing effect of antihistamines occurs both for GR‐mediated transactivation of GRE‐dependent genes and for GR‐mediated transrepression of genes regulated by NF‐κB (p65‐p50). Solid lines indicate direct effects; dashed lines indicate indirect effects. Lines ending with arrowheads or bars indicate activating or inhibitory effects, respectively. GR: glucocorticoid receptor; H1R: histamine H1 receptor; NF‐κB: nuclear factor kappa B; TNF‐α: tumor necrosis factor‐alpha; LPS: lipopolysaccharide; PLC, phospholipase C; JNK: Jun kinase; I‐κB: inhibitor kappa B; GRE: glucocorticoid response element; NF‐κB‐RE: NF‐κB response element
